RHEA:26213: aphidicolan-16beta-ol synthase

Enzyme classification: EC 4.2.3.42, aphidicolan-16beta-ol synthase
Equation: 9alpha-copalyl diphosphate + H2O = aphidicolan-16beta-ol + diphosphate
Left side:
- 9alpha-copalyl diphosphate [5α,9β,10α-labda-8(20),13-dien-15-yl diphosphate(3−)]: CHEBI:58622; formula C20H33O7P2, charge -3; SMILES C=C1CC[C@H]2C(C)(C)CCC[C@]2(C)[C@@H]1CC/C(C)=C/COP(=O)([O-])OP(=O)([O-])[O-]
- H2O [water]: CHEBI:15377; formula H2O, charge 0; SMILES O
Right side:
- aphidicolan-16beta-ol [aphidicolan-16β-ol]: CHEBI:29519; formula C20H34O, charge 0; SMILES CC1(C)CCC[C@@]2(C)[C@H]1CC[C@H]1C[C@@H]3C[C@@]12CC[C@@]3(C)O
- diphosphate [diphosphate(3−)]: CHEBI:33019; formula HO7P2, charge -3; SMILES O=P([O-])([O-])OP(=O)([O-])O
Reaction SMILES (left to right): [H][C@@]12CCC(=C)[C@@H](CC/C(C)=C/COP(=O)([O-])OP(=O)([O-])[O-])[C@@]1(C)CCCC2(C)C.[H]O[H]>>[H][C@@]12CC[C@@]3([H])C(C)(C)CCC[C@]3(C)[C@]13CC[C@@](C)(O)[C@]([H])(C2)C3.O=P([O-])([O-])OP(=O)([O-])O
Status: approved, chemically balanced.
Gene Ontology function: GO:0046567 aphidicolan-16 beta-ol synthase activity
Cross-references: MetaCyc RXN-10631; KEGG R06313

Enzymes curated in Swiss-Prot (1 proteins, 1 organisms):
- Neocamarosporium betae (Beet black rot fungus) (Pleospora betae): ACS, Aphidicolan-16-beta-ol synthase (Q96WT2; experimental; PMID:11457369)

Literature: PMID:14745177, PMID:11457369
